Anti-depressant Activity
Key event 1432, AOP-Wiki

Level of organisation: Individual
Upstream events: hyperpolarisation, neuron; Inhibition of neurotransmitter vesicle release

Part of:
- Serotonin 1A Receptor Agonism leading to Anti-depressant Activity via K Channel Opening (AOP 235, as adverse outcome)
- Serotonin 1A Receptor Agonism leading to Anti-depressant Activity via Ca Channel Inhibition (AOP 236, as adverse outcome)